Left side:
- (tRNA)-3'-end (ribonucleoside 5'-phosphate)-(guanosyl 5'-phosphate)-(cytosyl 5'-phosphate)-(cytosyl 5'-phosphate)-(adenosine 5'-phosphate): GENERIC:17075; reactive part 3'-end pNpGpCpCpA residue (CHEBI:167198)
- H2O [water]: CHEBI:15377; formula H2O, charge 0; SMILES O
Right side:
- GpCpCpA [5'-GpCpCpA-3'(3−)]: CHEBI:167197; formula C38H46N16O25P3, charge -3; SMILES Nc1ccn([C@@H]2O[C@H](COP(=O)([O-])O[C@H]3[C@@H](O)[C@H](n4ccc(N)nc4=O)O[C@@H]3COP(=O)([O-])O[C@H]3[C@@H](O)[C@H](n4cnc5c(=O)[nH]c(N)nc54)O[C@@H]3CO)[C@@H](OP(=O)([O-])OC[C@H]3O[C@@H](n4cnc5c(N)ncnc54)[C@H](O)[C@@H]3O)[C@H]2O)c(=O)n1
- tRNA 3'-end (ribonucleotide 3'-phosphate): GENERIC:17076; reactive part a 3'-terminal ribonucleotide 3'-phosphate residue (CHEBI:83062)
- H(+) [hydron]: CHEBI:15378; formula H, charge 1; SMILES [H+]
Reaction SMILES (left to right): *[C@@H]1O[C@H](COP(*)(=O)[O-])[C@@H](OP(=O)([O-])OC[C@H]2O[C@@H](N3/C=N\C4=C3N=C(N)NC4=O)[C@H](O)[C@@H]2OP(=O)([O-])OC[C@H]2O[C@@H](N3C=CC(N)=NC3=O)[C@H](O)[C@@H]2OP(=O)([O-])OC[C@H]2O[C@@H](N3C=CC(N)=NC3=O)[C@H](O)[C@@H]2OP(=O)([O-])OC[C@H]2O[C@@H](N3/C=N\C4=C3N=CN=C4N)[C@H](O)[C@@H]2O)[C@H]1O.[H]O[H]>>NC1=NC(=O)N([C@@H]2O[C@H](COP(=O)([O-])O[C@H]3[C@@H](O)[C@H](N4C=CC(N)=NC4=O)O[C@@H]3COP(=O)([O-])O[C@H]3[C@@H](O)[C@H](N4/C=N\C5=C4N=C(N)NC5=O)O[C@@H]3CO)[C@@H](OP(=O)([O-])OC[C@H]3O[C@@H](N4/C=N\C5=C4N=CN=C5N)[C@H](O)[C@@H]3O)[C@H]2O)C=C1.*[C@@H]1O[C@H](COP(*)(=O)[O-])[C@@H](OP(=O)([O-])[O-])[C@H]1O.[H+]
Status: approved, chemically balanced.

Enzymes curated in Swiss-Prot (1 proteins, 1 organisms):
- Aphanizomenon flos-aquae (strain 2012/KM1/D3): hepT, tRNA nuclease HepT (A0A0B0QJR1; experimental; PMID:33290744)

Literature: PMID:33290744

These participants make up RHEA:66608: (tRNA)-3'-end (ribonucleoside 5'-phosphate)-(guanosyl 5'-phosphate)-(cytosyl 5'-phosphate)-(cytosyl 5'-phosphate)-(adenosine 5'-phosphate) + H2O = GpCpCpA + tRNA 3'-end (ribonucleotide 3'-phosphate) + H(+)
